Organism: Saccharomyces cerevisiae (strain YJM789) (Baker's yeast)

Member: NADH-cytochrome b5 reductase 1, gene CBR1, UniProt A6ZVM6, EC 1.6.2.2
  2 Fe(III)-[cytochrome b5] + NADH = 2 Fe(II)-[cytochrome b5] + NAD(+) + H(+) [RHEA:46680]
  2 Fe(3+)-[Dph3] + NADH => 2 Fe(2+)-[Dph3] + NAD(+) + H(+) [RHEA:71231]
  Cofactors: FAD
  Regulation: Competitively inhibited by NAD(+). Inhibited by mercurials such as p-chloromercuribenzoate (PCMB) and HgCl(2). Enzymatic activity increases under anaerobic conditions (By similarity).
  Location: Mitochondrion outer membrane; Single-pass membrane protein
  Function: NADH-dependent reductase for KTI11/DPH3 and cytochrome b5. Required for the first step of diphthamide biosynthesis, a post-translational modification of histidine which occurs in elongation factor 2. DPH1 and DPH2 transfer a 3-amino-3-carboxypropyl (ACP) group from S-adenosyl-L-methionine (SAM) to a histidine residue, the reaction is assisted by a reduction system comprising KTI11/DPH3 and a NADH-dependent reductase, predominantly CBR1. By reducing KTI11/DPH3, also involved in the formation of the tRNA wobble base modification mcm5s 2U (5-methoxycarbonylmethyl-2-thiouridine), mediated by the elongator complex. The cytochrome b5/NADH cytochrome b5 reductase electron transfer system supports the catalytic activity of several sterol biosynthetic enzymes. Plays a role in bud morphology.
  Evidence for the pathway: by similarity

Pathway: peptidyl-diphthamide biosynthesis (protein modification) in Saccharomyces cerevisiae (strain YJM789) (Baker's yeast).
